A biochemical reaction

Equation:
2-Amino-4-chloro-4-pentenoic acid + H2O <=> 2-Hydroxy-2,4-pentadienoate + Cl- + Ammonia

Compounds:
H2O (C00001, H2O)
Ammonia (C00014, NH3)
2-Hydroxy-2,4-pentadienoate (C00596, C5H6O3)
Cl- (C00698, Cl)
2-Amino-4-chloro-4-pentenoic acid (C04075, C5H8ClNO2)

Substrate-product pairs:
2-Hydroxy-2,4-pentadienoate / 2-Amino-4-chloro-4-pentenoic acid (RC00756)

This reaction is L-2-amino-4-chloropent-4-enoate chloride-lyase (deaminating).
KEGG reaction R02605

Enzymes:
L-2-amino-4-chloropent-4-enoate dehydrochlorinase (EC 4.5.1.4)

Cross-references:
RHEA: 11623
